Enzyme: GTF2F1 (general transcription factor IIF subunit 1)
Species: Homo sapiens
Database: iPTMnet

Substrates (phosphorylation sites) (1):
- GTF2F1 (general transcription factor IIF subunit 1): S385 (SIGNOR); T389 (SIGNOR); PMID 10428810
